Automatic matches of the figure's words to Homo sapiens gene names (unchecked): TGFA, PTEN, PDK1, CDK2, HK2, PFKFB2, MDM2, SOX2, BAD, BAX, RPS6

Caption: Schematic overview of the canonical PI3K/AKT pathway with indication of key stimuli and central output functions. The PI3K/AKT signaling pathway is a versatile molecular module that converts external stimuli into downstream effector functions within the cell. Key trigger factors comprise metabolic cues (such as individual amino acids or insulin) as well as classical growth and survival factors (e.g. FGF, IGF, and others) that dock to cognate receptors on the plasma membrane and induce the conversion of phosphatidyl-inositol (4,5,)-bisphosphate (PIP2) into phosphatidyl-inositol (3,4,5,)-trisphosphate (PIP3), which acts as second messenger in the pathway. This conversion is catalyzed by enzymes of the PI3 kinase (PI3K) family, which comprises several distinct subclasses and isoforms expressed in a tissue-selective, yet overlapping manner. PIP3 recruits and activates PDK1 at the plasma membrane, which in turn activates AKT, a Ser/Thr kinase also known as protein kinase B (PKB). AKT serves as a central relay factor in the pathway from which glucose metabolic, anti-apoptotic, cell-cycle stimulatory, and stemness-sustaining activities arise (here illustrated in different color codes, with further indication of selected downstream factors). One downstream scaffold of exceptional significance has been identified in mTORC1, a multi-factorial protein complex that chiefly regulates cellular protein synthesis via the phosphorylation of the translation co-regulator 4E-BP1 and the phosphorylation target of S6-kinase (S6K), the ribosomal small subunit component RPS6. The pathway is counter-balanced by PTEN, a phosphatase implicated in the turnover of PIP3. Further regulatory input is provided through crosstalk with related growth stimulatory modules such as MAP/ERK or PKA-signaling pathways that respond to other growth factors, cytokines, chemokines, or hormones. It is noteworthy that basic PI3K/AKT signaling is also maintained in the effective absence of external stimuli by related cellular relays (e.g., mTORC2) and auto-regulatory feedback mechanisms that warrant the expression of housekeeping factors under conditions of cellular dormancy or senescence. Finally, the PI3K/AKT axis also attains particular relevance in transformation and cancer, where hot spot mutations in the genes encoding for PTEN, PI3K, and AKT enforce constitutive forms of pathway activation with high prevalence.
Paper: SOX2 and p53 Expression Control Converges in PI3K/AKT Signaling with Versatile Implications for Stemness and Cancer. Thorsten Schaefer, et al. Int J Mol Sci. 2020 Jul;21(14):4902. PMC7402325, F1
Pathway figure: The canonical PI3K/AKT pathway with indication of key stimuli and central output functions
